A biochemical reaction

Equation:
Deoxynucleoside triphosphate + DNA(n) <=> Diphosphate + DNA(n+1)

Compounds:
- Diphosphate (C00013, H4P2O7)
- DNA (C00039, C10H17O8PR2(C5H8O5PR)n)
- Deoxynucleoside triphosphate (C00677, C5H12O12P3R)

Name of this reaction: deoxynucleoside triphosphate:DNA deoxynucleotidyltransferase
KEGG reaction R00379

Enzymes:
- DNA nucleotidylexotransferase (EC 2.7.7.31)
- RNA-directed DNA polymerase (EC 2.7.7.49)
- DNA-directed DNA polymerase (EC 2.7.7.7)

Comment:
- DNA-directed (ec 2.7.7.7)
- RNA-directed (ec 2.7.7.49)
- non-template (ec 2.7.7.31)

Cross-references:
- RHEA: 22511
